Reaction: 69 hexadecanoate + 2 octadecanoate + 13 tetradecanoate + 2 acyl-glycerolphosphoglycerol (S. typhimurium) + 6 Octadecatetraenoic acid (n-C18:4) + 3 octadecenoate + 3 octadecynoic acid + 4 hexadecenoate = 2 Phosphatidylglycerol (S. typhimurium) + 100 H2O
Not balanced or not checked.

The same reaction in each source database:
- ModelSEED: H2O + 0.02 Phosphatidylglycerol (S. typhimurium) = H+ + 0.69 Palmitate + 0.02 ocdca + 0.13 Myristic acid + 0.04 hexadecenoate + 0.03 octadecenoate + 0.03 octadecynoate + 0.02 acyl-glycerolphosphoglycerol (S. typhimurium) + 0.06 Octadecatetraenoic acid (n-C18:4)

Names: Phospholipase A (phosphatidylglycerol); PLIPA1_ST2

Source identifiers: ModelSEED rxn30517
MetaNetX MNXR179248
